RHEA:44080: undecanoate + ATP + CoA = undecanoyl-CoA + AMP + diphosphate

Left side:
- undecanoate: CHEBI:32369; formula C11H21O2, charge -1; SMILES CCCCCCCCCCC(=O)[O-]
- ATP [ATP(4−)]: CHEBI:30616; formula C10H12N5O13P3, charge -4; SMILES Nc1ncnc2c1ncn2[C@@H]1O[C@H](COP(=O)([O-])OP(=O)([O-])OP(=O)([O-])[O-])[C@@H](O)[C@H]1O
- CoA [coenzyme A(4−)]: CHEBI:57287; formula C21H32N7O16P3S, charge -4; SMILES CC(C)(COP(=O)([O-])OP(=O)([O-])OC[C@H]1O[C@@H](n2cnc3c(N)ncnc32)[C@H](O)[C@@H]1OP(=O)([O-])[O-])[C@@H](O)C(=O)NCCC(=O)NCCS
Right side:
- undecanoyl-CoA [undecanoyl-CoA(4−)]: CHEBI:77547; formula C32H52N7O17P3S, charge -4; SMILES CCCCCCCCCCC(=O)SCCNC(=O)CCNC(=O)[C@H](O)C(C)(C)COP(=O)([O-])OP(=O)([O-])OC[C@H]1O[C@@H](n2cnc3c(N)ncnc32)[C@H](O)[C@@H]1OP(=O)([O-])[O-]
- AMP [adenosine 5'-monophosphate(2−)]: CHEBI:456215; formula C10H12N5O7P, charge -2; SMILES Nc1ncnc2c1ncn2[C@@H]1O[C@H](COP(=O)([O-])[O-])[C@@H](O)[C@H]1O
- diphosphate [diphosphate(3−)]: CHEBI:33019; formula HO7P2, charge -3; SMILES O=P([O-])([O-])OP(=O)([O-])O
Reaction SMILES (left to right): CCCCCCCCCCC(=O)[O-].NC1=NC=NC2=C1N=CN2[C@@H]1O[C@H](COP(=O)([O-])OP(=O)([O-])OP(=O)([O-])[O-])[C@@H](O)[C@H]1O.CC(C)(COP(=O)([O-])OP(=O)([O-])OC[C@H]1O[C@@H](N2C=NC3=C2N=CN=C3N)[C@H](O)[C@@H]1OP(=O)([O-])[O-])[C@@H](O)C(=O)NCCC(=O)NCCS>>CCCCCCCCCCC(=O)SCCNC(=O)CCNC(=O)[C@H](O)C(C)(C)COP(=O)([O-])OP(=O)([O-])OC[C@H]1O[C@@H](N2C=NC3=C(N)N=CN=C32)[C@H](O)[C@@H]1OP(=O)([O-])[O-].NC1=NC=NC2=C1N=CN2[C@@H]1O[C@H](COP(=O)([O-])[O-])[C@@H](O)[C@H]1O.O=P([O-])([O-])OP(=O)([O-])O
Status: approved, chemically balanced.
Gene Ontology function: GO:0031956 medium-chain fatty acid-CoA ligase activity
Specific form of: a medium-chain fatty acid + ATP + CoA = a medium-chain fatty acyl-CoA + AMP + diphosphate (RHEA:48340)

Enzymes curated in Swiss-Prot (2 proteins, 1 organisms):
- Saccharomyces cerevisiae (strain ATCC 204508 / S288c) (Baker's yeast): FAA1, Long-chain-fatty-acid--CoA ligase 1 (P30624; physiological direction left-to-right; experimental; PMID:8206942); FAA2, Long-chain-fatty-acid--CoA ligase 2 (P39518; physiological direction left-to-right; experimental; PMID:8206942)

Literature: PMID:8206942
